Organism: Yarrowia lipolytica (strain CLIB 122 / E 150) (Yeast) (Candida lipolytica)

Sub-pathway: sulfite from sulfate
Step 1 of 3: Sulfate adenylyltransferase, gene MET3 (YALI0B08184g), UniProt Q6CFD2, EC 2.7.7.4
  sulfate + ATP + H(+) = adenosine 5'-phosphosulfate + diphosphate [RHEA:18133]
  Regulation: Allosterically inhibited by 3'-phosphoadenosine 5'-phosphosulfate (PAPS).
  Location: Cytoplasm
  Evidence for the pathway: by sequence model

Pathway: hydrogen sulfide biosynthesis (sulfur metabolism) in Yarrowia lipolytica (strain CLIB 122 / E 150) (Yeast) (Candida lipolytica).
